Cbln4 (MGI:MGI:2154433)
GO-CAM causal activity model. Organism: Mus musculus.

Annotated activities:
- Cbln4 acts causally upstream of or within protein secretion [direct assay: PMID 17030622]
- Cbln4 has protein binding; input Cbln2 [physical interaction: PMID 17331201]
- Cbln4 has protein binding; input Cbln1 [physical interaction: PMID 17331201]
- Cbln4 has protein binding; input Nrxn1 [physical interaction: PMID 21356198]
- Cbln4 has protein binding; input Cbln3 [physical interaction: PMID 17331201]
- Cbln4 has protein binding; input Nrxn2 [physical interaction: PMID 21356198]
Other statements:
- Cbln4 (located in extracellular region) [direct assay: PMID 17331201]